Organism: Saccharomyces cerevisiae S288C
EC: 1.1.1.38

Reactions catalysed
Pyruvic acid + Carbon dioxide + NADH + Hydrogen Ion <=> L-Malic acid + NAD
NADH + Hydrogen Ion + Oxalacetic acid <=> L-Malic acid + NAD

Enzyme or complex: malate dehydrogenase (MAE1, UniProt P36013)